enviPath rule Enol ether + Aromatic ether > Keto + Alcohol + Aromatic alcohol + Alcohol: [!#8:7]~[#6:3](-[#6:6])-[#8:2][#6;A:1]=[#6;A:5]>>[#6;A:5][#6;A:1]=[O:2].[!#8:7]~[#6:3](-[#6:6])-[#8]([H])

[!#8:7]~[#6:3](-[#6:6])-[#8:2][#6;A:1]=[#6;A:5]
[#6;A:5][#6;A:1]=[O:2].[!#8:7]~[#6:3](-[#6:6])-[#8]([H])